Organism: Homo sapiens
Source: HGNC, mainclass

Members (2):
1. MCCC1, MCCC2

Category: Methylcrotonyl-CoA carboxylase subunits